Organism: Homo sapiens

Regulation collected from pathway and interaction resources:
1. DKK1 (Dickkopf-related protein 1) inhibits [this gene product] [ACSN, CellChatDB-cofactors; PMID 11448771, 17804805, 22807036]
2. SFRP1 (Secreted frizzled-related protein 1) inhibits [this gene product] [CellChatDB-cofactors, CellPhoneDB, HPRD, NetPath, SPIKE, Wang; PMID 10347172]
3. Signalling regulators without a cited paper, each inhibits [this gene product]: CER1, SFRP2, SFRP4, SFRP5, WIF1 [CellChatDB-cofactors, CellPhoneDB, Wang]; DKK2, DKK4, DRAXIN, IGFBP4, NOTUM, SERPINF1, SOST, SOSTDC1 [CellChatDB-cofactors]; FRZB [CellChatDB-cofactors, CellPhoneDB]
4. Signalling regulators without a cited paper, each activates [this gene product]: DST, GTF2F1 [Cui2007, Wang]; GLI1, GLI2, GLI3 [Wang]; PORCN [CellChatDB-cofactors, Wang]; RSPO1, RSPO2, RSPO3, RSPO4 [CellChatDB-cofactors]
5. AR (Androgen receptor) induces transcription of [this gene product] [ExTRI, HTRIdb; PMID 18218096, 20610535]
6. ERG (Transcriptional regulator ERG) induces transcription of [this gene product] [ExTRI, NTNU.Curated, Pavlidis2021; PMID 21242973, 23913826]
7. PITX2 (Pituitary homeobox 2) induces transcription of [this gene product] [TRRUST, DoRothEA confidence D; PMID 23250740]
8. hsa-miR-199a-5p targets the mRNA of [this gene product] [miRTarBase; PMID 23764775, 25596533]
9. hsa-miR-30a-3p targets the mRNA of [this gene product] [miRTarBase; PMID 33397440]
10. hsa-miR-320e targets the mRNA of [this gene product] [miRTarBase; PMID 37771642]
11. Binding partners, no direction known: AR [Cui2007, Wang]; MAP3K2 [Cui2007, Wang]; NCOR2 [Cui2007, Wang]; PLSCR1 [Cui2007, Wang]

Intercellular roles and location: ecm, intracellular, ligand, secreted
NetPath pathways: Wnt
SignaLink pathways: WNT

Target: WNT2
Identifier: P09544
Protein name: Protein Wnt-2